AMPK-related protein kinase ARK5 regulates subcellular localization of RNA-binding protein hnRNP A1 during hypertonic stress.
Source: Biofactoid, through Pathway Commons. Organism: Homo sapiens.
Genes (2): HNRNPA1, NUAK1
The pairs below are inferred automatically from reactions and complexes. Any citations are for those, not for the pair itself.

Network:
NUAK1 controls phosphorylation of HNRNPA1.